Organism: Homo sapiens
Source: HPA subcellular, additional location

Members (14):
- BCS1L, CATIP, DKKL1, EPRS1, IZUMO2, KIF9, PAFAH1B1, PGAM1, PGAM4, PHC1, SAXO1, SAXO2, SFN, TAF8

Category: Mid piece